IL-17R (IL17 receptor (IL-17RA-iIL-17RC))
Signalling relations curated in SPIKE. Organism: Homo sapiens.

- Complex with members: IL17RA, IL17RC